Automatic matches of the figure's words to Homo sapiens gene names (unchecked): NOTCH3, NOTCH4, NOTCH1, DLL1, NOTCH2
Automatic matches of the figure's words to Mus musculus gene names (unchecked): Notch3, Notch4, Notch1, sc, Dll1, Notch2

Caption: Skin architecture and Notch pathway member distribution. (Left panel) Organization of human skin. The epidermis is the thinnest and most superficial layer of the skin, it is connected to the underlying dermis through the cutaneous basement membrane zone (BMZ), the highly specialized structure which connects the epidermis to the dermis ensuring skin integrity and stability against mechanical insults. Epidermis is arranged into four distinct layers: basal, spinous, granular and stratum corneum (or horny layer). The deepest layer of the epidermis, overlaying the BMZ, is the basal layer which is followed by the spinous and the granular layers whilst the stratum corneum is the outermost. Each layer is typified by keratinocytes (KCs) at various stages of differentiation. KCs of the basal layer are characterized by their ability to proliferate. Indeed, in the basal layer, epidermal stem cells (SCs) divide to self-renew and produce transient amplifying cells (also known as committed progenitors—CPs), which possess a more limited proliferation capability. In the early phases of differentiation, CPs detach from the BMZ and move toward the stratum corneum becoming terminally differentiated cells (TDs) devoid of nuclei. (Right panel) Expression pattern of Notch receptors (NOTCH1-4) and Notch ligands (JAG1 and DLL1) in human skin [, ]
Paper: Notch-ing up knowledge on molecular mechanisms of skin fibrosis: focus on the multifaceted Notch signalling pathway. Angelo Giuseppe Condorelli, et al. J Biomed Sci. 2021;28:36. PMC8106838, F2
Pathway figure: Skin architecture and Notch pathway member distribution
